Protein ubiquitination

Organism: Homo sapiens
Source: Reactome R-HSA-8852135; GO: protein ubiquitination (GO:0016567)

Part of: Post-translational protein modification
Sub-pathways:
- E3 ubiquitin ligases ubiquitinate target proteins
- Synthesis of active ubiquitin: roles of E1 and E2 enzymes

Ubiquitin is a small, 76 amino acid residue protein that is conjugated by E3 ubiquitin ligases to other proteins in order to regulate their function or degradation (enzymatic cascade reviewed in Neutzner and Neutzner 2012, Kleiger and Mayor 2014, structures and mechanisms of conjugating enzymes reviewed in Lorenz et al. 2013). Ubiquitination of target proteins usually occurs between the C-terminal glycine residue of ubiquitin and a lysine residue of the target, although linkages with cysteine, serine, and threonine residues are also observed (reviewed in Wang et al. 2012, McDowell and Philpott 2013).
Ubiquitin must first be processed from larger precursors and then activated by formation of a thiol ester bond between ubiquitin and an E1 activating enzyme (UBA1 or UBA6) and transfer to an E2 conjugating enzyme before being transferred by an E3 ligase to a target protein. Precursor proteins containing multiple ubiquitin monomers (polyubiquitins) are produced from the UBB and UBC genes; precursors containing a single ubiquitin monomer and a ribosomal protein are produced from the UBA52 and RPS27A genes. Many proteases (deubiquitinases) may potentially process these precursors yielding monomeric ubiquitin. The proteases OTULIN and USP5 are particularly active in cleaving the polyubiquitin precursors, whereas the proteases UCHL3, USP7, and USP9X cleave the ubiquitin-ribosomal protein precursors yielding ubiquitin monomers (Grou et al. 2015). A resultant ubiquitin monomer is activated by adenylation of the C-terminal glycine followed by conjugation of the C-terminus to a cysteine residue of the E1 enzymes UBA1 or UBA6 via a thiol ester bond. The ubiquitin is then transferred from the E1 enzyme to a cysteine residue of one of several E2 enzymes (reviewed in van Wijk and Timmers 2010, Stewart et al. 2016). Through a less well characterized mechanism, E3 ubiquitin ligases then bring a target protein and the E2-ubiquitin conjugate into proximity so that the ubiquitin is transferred via formation of an amide bond to a particular lysine residue (or, in rarer cases, a thiol ester bond to a cysteine residue or an ester bond to a serine or threonine residue) of the target protein (reviewed in Berndsen and Wolberger 2014). Based on protein homologies, families of E3 ubiquitin ligases have been identified that include RING-type ligases (reviewed in Deshaies et al. 2009, Metzger et al. 2012, Metzger et al. 2014), HECT-type ligases (reviewed in Rotin et al. 2009, Metzger et al. 2012), and RBR-type ligases (reviewed in Dove et al. 2016). A subset of the RING-type ligases participate in CULLIN-RING ligase complexes (CRLs which include SCF complexes, reviewed in Lee and Zhou 2007, Genschik et al. 2013, Skaar et al. 2013, Lee et al. 2014).
Some E3-E2 combinations catalyze mono-ubiquitination of the target protein (reviewed in Nakagawa and Nakayama 2015). Other E3-E2 combinations catalyze conjugation of further ubiquitin monomers to the initial ubiquitin, forming polyubiquitin chains. (It may also be possible for some E3-E2 combinations to preassemble polyubiquitin and transfer it as a unit to the target protein.) Ubiquitin contains several lysine (K) residues and a free alpha amino group to which further ubiquitin can be conjugated. Thus different types of polyubiquitin are possible: K11 linked polyubiquitin is observed in endoplasmic reticulum-associated degradation (ERAD), K29 linked polyubiquitin is observed in lysosomal degradation, K48 linked polyubiquitin directs target proteins to the proteasome for degradation, whereas K63 linked polyubiquitin generally acts as a scaffold to recruit other proteins in several cellular processes, notably DNA repair (reviewed in Komander et al. 2009). Ubiquitination is highly regulated (reviewed in Vittal et al. 2015) and affects all cellular processes including DNA damage response (reviewed in Brown and Jackson 2015), immune signaling (reviewed in Park et al. 2014, Lutz-Nicoladoni et al. 2015), and regulation of normal and cancerous cell growth (reviewed in Skaar and Pagano 2009, Yerlikaya and Yontem 2013, Strikoudis et al. 2014).
References, PMID: 19775879, 23657496, 23747565, 21883762, 23061719, 26085183, 19754430, 23624913, 24652853, 23800009, 23732108, 24457024, 25175772, 27312108, 19489725, 22708562, 17588513, 25833379, 26187467, 22389392, 23912815, 19940261, 25815272, 27002219, 24699078, 19436320, 26235645

Genes (sub-pathways included) (76): BCL10, CDC34, CDC73, CTR9, DERL1, H2BC1, H2BC11, H2BC12, H2BC13, H2BC14, H2BC15, H2BC17, H2BC3, H2BC4, H2BC5, H2BC9, HLA-A, HLA-B, HLTF, LEO1, OTULIN, PAF1, PCNA, PEX10, PEX12, PEX13, PEX14, PEX2, PEX5, PRKDC, RAD18, RNF144A, RNF152, RNF181, RNF20, RNF40, RPS27A, RRAGA, RTF1, SELENOS, SHPRH, SKIC8, TMEM129, UBA1, UBA52, UBA6, UBB, UBC, UBE2A, UBE2B, UBE2C, UBE2D1, UBE2D2, UBE2D3, UBE2E1, UBE2E3, UBE2G1, UBE2G2, UBE2H, UBE2J2, UBE2K, UBE2L3, UBE2N, UBE2Q2, UBE2R2, UBE2S, UBE2T, UBE2V2, UBE2W, UBE2Z, UCHL3, USP5, USP7, USP9X, VCP, WAC
Human herpesvirus 5 strain AD169 genes: US11